MNXR135055: polyribonucleotide:phosphate guanylyltransferase

Reaction: GDP (MNXM1103285) = phosphate (MNXM9)
Not balanced or not checked.
EC numbers: 2.7.7.8 (polyribonucleotide nucleotidyltransferase)

The same reaction in each source database:
- ModelSEED rxn05844 (polyribonucleotide:phosphate guanylyltransferase; Polyribonucleotide:orthophosphate nucleotidyltransferase; R00439): Phosphate = GDP
